Organism: Bos taurus
Type: enzyme
General function: Involved in voltage-gated sodium channel activity
Specific function: Mediates the voltage-dependent sodium ion permeability of excitable membranes.

Associated metabolites
Sodium

Protein: Voltage-gated sodium channel alpha subunit (UniProt Q8WMP8, BMDBP02264)